gamma-Aminobutyric Acid
Gallus gallus, Comparative Toxicogenomics Database, MeSH D005680

Effects on cell and tissue processes:
- (3R)-((2,3-dihydro-5-methyl-3-((4-morpholinyl)methyl)pyrrolo-(1,2,3-de)-1,4-benzoxazin-6-yl)(1-naphthalenyl))methanone inhibits the reaction [gamma-Aminobutyric Acid affects cellular calcium ion homeostasis], in Embryo, Nonmammalian, Retina, Cells, Cultured (PMID 30838518)
- gamma-Aminobutyric Acid affects cellular calcium ion homeostasis, in Embryo, Nonmammalian, Retina, Cells, Cultured (PMID 30838518)
